Organism: Homo sapiens
Type: enzyme
EC: 2.7.10.1
Location: Isoform 19:Secreted
General function: Involved in protein kinase activity
Specific function: Receptor for acidic and basic fibroblast growth factors
Domains: Pkinase_Tyr (PF07714), I-set (PF07679)

Associated metabolites
Adenosine triphosphate; ADP; cis,trans-5'-Hydroxythalidomide (PMID 20616958); Diacylglycerol

Gene Ontology
Component: membrane part; intrinsic to membrane; integral to membrane; cell part
Function: protein tyrosine kinase activity; catalytic activity; fibroblast growth factor receptor activity; transmembrane receptor protein tyrosine kinase activity; protein kinase activity; adenyl nucleotide binding; binding; transferase activity; transferase activity, transferring phosphorus-containing groups; kinase activity; nucleoside binding; purine nucleoside binding; adenyl ribonucleotide binding; atp binding; protein binding
Process: enzyme linked receptor protein signaling pathway; transmembrane receptor protein tyrosine kinase signaling pathway; regulation of cell proliferation; positive regulation of cell proliferation; fibroblast growth factor receptor signaling pathway; metabolic process; cell surface receptor linked signaling pathway; regulation of cellular process; cellular metabolic process; regulation of biological process; biological regulation; phosphorylation; protein amino acid phosphorylation; phosphorus metabolic process; signaling pathway; signaling; phosphate metabolic process

References
PMID 15489334, PMID 19369195, PMID 16959974, PMID 17344846, PMID 1697263, PMID 2172978, PMID 1647213, PMID 2377625, PMID 1313574, PMID 1400433, PMID 1309608, PMID 7866434, PMID 10626794, PMID 11856867, PMID 10712195, PMID 10196476, PMID 7668257, PMID 8676562, PMID 8673103, PMID 7581378, PMID 10830168, PMID 11069186, PMID 10618369, PMID 11390973, PMID 12591959, PMID 16384934, PMID 7987400, PMID 7874170, PMID 7655462, PMID 8528214, PMID 7719333, PMID 7719344, PMID 7719345, PMID 8644708, PMID 8946174, PMID 8956050, PMID 8696350, PMID 9150725, PMID 9385368, PMID 9002682, PMID 9152842, PMID 9677057, PMID 9521581, PMID 9452027, PMID 9693549, PMID 9719378, PMID 10574673, PMID 10394936, PMID 10945669, PMID 11173845, PMID 10951518, PMID 10633130, PMID 11380921, PMID 11781872, PMID 12000365, PMID 16061565, PMID 16501574

Protein: Fibroblast growth factor receptor 2 (gene FGFR2, UniProt P21802, HMDBP01305, locus 10q26); also called CD332 antigen, FGFR-2, K-sam, Keratinocyte growth factor receptor